MNXR188007: reaction in the MetaNetX namespace

Reaction: hydroquinone = 2-(glutathione-S-yl)-hydroquinone + glutathione
Not balanced or not checked.

The same reaction in each source database:
- ModelSEED rxn48444: GSH + 2-(glutathion-S-yl)-hydroquinone = Quinol
